# GALANIN
Organism: Homo sapiens
Source: CellChatDB complex, pathway

Members (5):
1. GAL, GALP, GALR1, GALR2, GALR3